Reaction: Di trans poly cis Undecaprenyl diphosphate + 7 diphosphate = Trans trans cis Geranylgeranyl pyrophosphate + 7 isopentenyl diphosphate
Not balanced or not checked.
Compounds:
- Di trans poly cis Undecaprenyl diphosphate (MNXM1107137; biggM:dtpcudcpp)
- diphosphate (MNXM11; chebi:33019), HO7P2, charge -3, SMILES [H]OP(=O)([O-])OP(=O)([O-])[O-]
- Trans trans cis Geranylgeranyl pyrophosphate (MNXM169256; biggM:tcggrpp)
- isopentenyl diphosphate (MNXM83; chebi:128769), C5H9O7P2, charge -3, SMILES C=C(C)CCOP(=O)([O-])OP(=O)([O-])[O-]

The same reaction in each source database:
- BiGG: 7 Diphosphate + Di trans poly cis Undecaprenyl diphosphate C55H89O7P2 = 7 Isopentenyl diphosphate + Trans trans cis Geranylgeranyl pyrophosphate C20H33O7P2

Names: Di trans poly cis Decaprenyl diphosphateisopentenyl diphosphate undecaprenylcistransferase

Source identifiers: BiGG IPDPUPT
MetaNetX MNXR100875
